5-chlorohydroxyquinone (cpd23796) in ModelSEED biochemistry

formula C6H2ClO3, charge -1, mass 158.0; SMILES O=C1C=C(Cl)C(=O)C=C1[O-]; InChIKey QDGSLISDGXAGPR-UHFFFAOYSA-M

MetaCyc CPD-13247

Formed in:
- O2 + FADH2 + 2,5-DCHQ => H2O + FAD + 2 H+ + Cl- + 5-chlorohydroxyquinone (rxn20879, EC 1.14.14.-)
Consumed in:
- H+ + FADH2 + 5-chlorohydroxyquinone => FAD + 5-Chloro-1,2,4-trihydroxybenzene (rxn22771)